# manganese/iron transport system substrate-binding protein
KEGG ortholog K11604
Symbol: sitA

[Pathways]
ABC transporters (map02010)

[Functional classification]
KEGG Orthology (KO) > Brite Hierarchies > Protein families: signaling and cellular processes > Transporters
Transporters > ABC transporters, prokaryotic type > Metallic cation, iron-siderophore and vitamin B12 transporters > Manganese/iron transporter

[Cross-references]
COG: COG0803
TC: 3.A.1.15.7 3.A.1.15.9

[References]
Kehres DG et al. SitABCD is the alkaline Mn(2+) transporter of Salmonella enterica serovar Typhimurium. J Bacteriol 184:3159-66 (2002) doi:10.1128/JB.184.12.3159-3166.2002
Davies BW and Walker GC. Disruption of sitA compromises Sinorhizobium meliloti for manganese uptake required for protection against oxidative stress. J Bacteriol 189:2101-9 (2007) doi:10.1128/JB.01377-06
Sabri M et al. A SitABCD homologue from an avian pathogenic Escherichia coli strain mediates transport of iron and manganese and resistance to hydrogen peroxide. Microbiology 152:745-58 (2006) doi:10.1099/mic.0.28682-0
